OptFlux repository model iCA1273: Purine and Pyrimidine Biosynthesis
Organism: an organism that the file does not name
24 reactions and 22 genes.

1. phosphoribosylaminoimidazole carboxylase mutase rxn, EC 5.4.99.18
   5 amino 1 5 phospho D ribosyl imidazole 4 carboxylate <=> 5 phosphoribosyl 5 carboxyaminoimidazole  (cytosol)
   Genes: ECW_m0594

2. aspartate carbamoyltransferase, EC 2.1.3.2
   L Aspartate + Carbamoyl phosphate => N Carbamoyl L aspartate + H+ + Phosphate  (cytosol)
   Genes: ECW_m4606 and ECW_m4607

3. dihydroorotase, EC 3.5.2.3
   S Dihydroorotate + H2O <=> N Carbamoyl L aspartate + H+  (cytosol)
   Genes: ECW_m1169

4. CTP synthase glutamine, EC 6.3.4.2
   ATP + L Glutamine + H2O + UTP => ADP + CTP + L Glutamate + 2 H+ + Phosphate  (cytosol)
   Genes: ECW_m2989

5. dihydoorotic acid dehydrogenase quinone8
   S Dihydroorotate + Ubiquinone 8 => Orotate + Ubiquinol 8  (cytosol)
   Genes: ECW_m1055

6. orotate phosphoribosyltransferase, EC 2.4.2.10
   Orotidine 5' phosphate + Diphosphate <=> Orotate + 5 Phospho alpha D ribose 1 diphosphate  (cytosol)
   Genes: ECW_m3918

7. glutamine phosphoribosyldiphosphate amidotransferase, EC 2.4.2.14
   L Glutamine + H2O + 5 Phospho alpha D ribose 1 diphosphate => L Glutamate + Diphosphate + 5 Phospho beta D ribosylamine  (cytosol)
   Genes: ECW_m2501

8. phosphoribosylglycinamide synthase, EC 6.3.4.13
   ATP + Glycine + 5 Phospho beta D ribosylamine <=> ADP + N1 5 Phospho D ribosyl glycinamide + H+ + Phosphate  (cytosol)
   Genes: ECW_m4365

9. phosphoribosylglycinamide formyltransferase, EC 2.1.2.2
   10 Formyltetrahydrofolate + N1 5 Phospho D ribosyl glycinamide <=> N2 Formyl N1 5 phospho D ribosyl glycinamide + H+ + 5 6 7 8 Tetrahydrofolate  (cytosol)
   Genes: ECW_m2723

10. phosphoribosylformylglycinamidine synthase, EC 6.3.5.3
   ATP + N2 Formyl N1 5 phospho D ribosyl glycinamide + L Glutamine + H2O => ADP + 2 Formamido N1 5 phospho D ribosyl acetamidine + L Glutamate + H+ + Phosphate  (cytosol)
   Genes: ECW_m2785

11. phosphoribosylaminoimidazole synthase, EC 6.3.3.1
   ATP + 2 Formamido N1 5 phospho D ribosyl acetamidine => ADP + 5 amino 1 5 phospho D ribosyl imidazole + 2 H+ + Phosphate  (cytosol)
   Genes: ECW_m2722

12. phosphoribosylaminoimidazole carboxylase, EC 6.3.4.18
   5 amino 1 5 phospho D ribosyl imidazole + ATP + Bicarbonate => 5 phosphoribosyl 5 carboxyaminoimidazole + ADP + H+ + Phosphate  (cytosol)
   Genes: ECW_m0593

13. phosphoribosylaminoimidazolecarboxamide formyltransferase, EC 2.1.2.3
   10 Formyltetrahydrofolate + 5 Amino 1 5 Phospho D ribosyl imidazole 4 carboxamide <=> 5 Formamido 1 5 phospho D ribosyl imidazole 4 carboxamide + 5 6 7 8 Tetrahydrofolate  (cytosol)
   Genes: ECW_m4366

14. IMP cyclohydrolase, EC 2.1.2.3, 3.5.4.10
   H2O + IMP <=> 5 Formamido 1 5 phospho D ribosyl imidazole 4 carboxamide  (cytosol)
   Genes: ECW_m4366

15. GAR transformylase T, EC 2.1.2, 2.1.2.-
   ATP + Formate + N1 5 Phospho D ribosyl glycinamide => ADP + N2 Formyl N1 5 phospho D ribosyl glycinamide + H+ + Phosphate  (cytosol)
   Genes: ECW_m2023

16. dihydroorotic acid menaquinone 8
   S Dihydroorotate + Menaquinone 8 => Menaquinol 8 + Orotate  (cytosol)
   Genes: ECW_m1055

17. orotidine 5 phosphate decarboxylase, EC 4.1.1.23
   H+ + Orotidine 5' phosphate => CO2 + UMP  (cytosol)
   Genes: ECW_m1375

18. phosphoribosylaminoimidazolesuccinocarboxamide synthase, EC 6.3.2.6
   5 amino 1 5 phospho D ribosyl imidazole 4 carboxylate + L Aspartate + ATP => S 2 [5 Amino 1 5 phospho D ribosyl imidazole 4 carboxamido]succinate + ADP + H+ + Phosphate  (cytosol)
   Genes: ECW_m2698

19. adenylosuccinate lyase, EC 4.3.2.2
   S 2 [5 Amino 1 5 phospho D ribosyl imidazole 4 carboxamido]succinate <=> 5 Amino 1 5 Phospho D ribosyl imidazole 4 carboxamide + Fumarate  (cytosol)
   Genes: ECW_m1239

20. adenylsuccinate lyase, EC 4.3.2.2
   N6 1 2 Dicarboxyethyl AMP <=> AMP + Fumarate  (cytosol)
   Genes: ECW_m1239

21. adenylosuccinate synthase, EC 6.3.4.4
   L Aspartate + GTP + IMP => N6 1 2 Dicarboxyethyl AMP + GDP + 2 H+ + Phosphate  (cytosol)
   Genes: ECW_m4539

22. GMP reductase, EC 1.7.1.7
   GMP + 2 H+ + Nicotinamide adenine dinucleotide phosphate reduced => IMP + NADP+ + Ammonium  (cytosol)
   Genes: ECW_m0102

23. IMP dehydrogenase, EC 1.1.1.205
   H2O + IMP + NAD+ => H+ + Nicotinamide adenine dinucleotide reduced + Xanthosine 5' phosphate  (cytosol)
   Genes: ECW_m2732

24. GMP synthase, EC 6.3.5.2
   ATP + L Glutamine + H2O + Xanthosine 5' phosphate => AMP + L Glutamate + GMP + 2 H+ + Diphosphate  (cytosol)
   Genes: ECW_m2731

Genes: ECW_m1239, ECW_m4539, ECW_m4366, ECW_m0593, ECW_m0594, ECW_m4606, ECW_m4607, ECW_m2989, ECW_m1055, ECW_m1169, ECW_m2723, ECW_m2023, ECW_m2501, ECW_m0102, ECW_m2731, ECW_m2732, ECW_m1375, ECW_m3918, ECW_m4365, ECW_m2722, ECW_m2698, ECW_m2785